CKM (creatine kinase, muscle)
Signalling relations curated in SPIKE. Organism: Homo sapiens.

- Interacts with: KLHL8 (IP) [PMID 16713569]; CKB (IP) [PMID 16189514]